Pathway: L-valine biosynthesis
Organism: Mesorhizobium japonicum (strain LMG 29417 / CECT 9101 / MAFF 303099) (Mesorhizobium loti (strain MAFF 303099))

Class: Amino-acid biosynthesis

Sub-pathway: L-valine from pyruvate
Step 2 of 4: Ketol-acid reductoisomerase (NADP(+)), gene ilvC (mll1405), UniProt Q98KM7, EC 1.1.1.86
  (2R)-2,3-dihydroxy-3-methylbutanoate + NADP(+) = (2S)-2-acetolactate + NADPH + H(+) [RHEA:22068]
  (2R,3R)-2,3-dihydroxy-3-methylpentanoate + NADP(+) = (S)-2-ethyl-2-hydroxy-3-oxobutanoate + NADPH + H(+) [RHEA:13493]
  Cofactors: Mg(2+)
  Evidence for the pathway: by sequence model
Step 3 of 4: Dihydroxy-acid dehydratase 1, gene ilvD1 (mlr5361), UniProt Q98BZ8, EC 4.2.1.9
  (2R)-2,3-dihydroxy-3-methylbutanoate => 3-methyl-2-oxobutanoate + H2O [RHEA:24809]
  (2R,3R)-2,3-dihydroxy-3-methylpentanoate => (S)-3-methyl-2-oxopentanoate + H2O [RHEA:27694]
  Cofactors: [2Fe-2S] cluster, Mg(2+)
  Function: Functions in the biosynthesis of branched-chain amino acids. Catalyzes the dehydration of (2R,3R)-2,3-dihydroxy-3-methylpentanoate (2,3-dihydroxy-3-methylvalerate) into 2-oxo-3-methylpentanoate (2-oxo-3-methylvalerate) and of (2R)-2,3-dihydroxy-3-methylbutanoate (2,3-dihydroxyisovalerate) into 2-oxo-3-methylbutanoate (2-oxoisovalerate), the penultimate precursor to L-isoleucine and L-valine, respectively.
  Evidence for the pathway: by sequence model
Step 3 of 4: Dihydroxy-acid dehydratase 2, gene ilvD2 (mll1102), UniProt Q98LB3, EC 4.2.1.9
  (2R)-2,3-dihydroxy-3-methylbutanoate => 3-methyl-2-oxobutanoate + H2O [RHEA:24809]
  (2R,3R)-2,3-dihydroxy-3-methylpentanoate => (S)-3-methyl-2-oxopentanoate + H2O [RHEA:27694]
  Cofactors: [2Fe-2S] cluster, Mg(2+)
  Function: Functions in the biosynthesis of branched-chain amino acids. Catalyzes the dehydration of (2R,3R)-2,3-dihydroxy-3-methylpentanoate (2,3-dihydroxy-3-methylvalerate) into 2-oxo-3-methylpentanoate (2-oxo-3-methylvalerate) and of (2R)-2,3-dihydroxy-3-methylbutanoate (2,3-dihydroxyisovalerate) into 2-oxo-3-methylbutanoate (2-oxoisovalerate), the penultimate precursor to L-isoleucine and L-valine, respectively.
  Evidence for the pathway: by sequence model
